MNXR173079: 1-O-galloyl-beta-D-glucose:1-O-galloyl-beta-D-glucose O-galloyltransferase

Reaction: alpha-D-glucose + 1,6-bis-O-galloyl-beta-D-glucose = 2 1-O-galloyl-beta-D-glucose
Mass and charge balanced.
Compounds:
- alpha-D-glucose (MNXM1105027; chebi:17925), C6H12O6, charge 0, SMILES OC[C@H]1O[C@H](O)[C@H](O)[C@@H](O)[C@@H]1O
- 1,6-bis-O-galloyl-beta-D-glucose (MNXM3418; chebi:15723), C20H20O14, charge 0, SMILES O=C(OC[C@H]1O[C@@H](OC(=O)C2=CC(O)=C(O)C(O)=C2)[C@H](O)[C@@H](O)[C@@H]1O)C1=CC(O)=C(O)C(O)=C1
- 1-O-galloyl-beta-D-glucose (MNXM726679; chebi:15834), C13H16O10, charge 0, SMILES O=C(O[C@@H]1O[C@H](CO)[C@@H](O)[C@H](O)[C@H]1O)C1=CC(O)=C(O)C(O)=C1
EC numbers: 2.3.1.90 (beta-glucogallin O-galloyltransferase)

The same reaction in each source database:
- ModelSEED rxn15013 (1-O-galloyl-beta-D-glucose:1-O-galloyl-beta-D-glucose O-galloyltransferase; R00049): 2 beta-Glucogallin = 1-O,6-O-Digalloyl-beta-D-glucose + alpha-D-Glucose
